Category: Katanin p60 subunit A1
Organism: Homo sapiens
Source: UniProt family, subfamily

Members (3):
1. KATNA1, KATNAL1, KATNAL2